Organism: Homo sapiens

Complexes listed under this subunit:
- FIF-FGR2 complex: FGF2, [this subunit] [CORUM, Compleat, PDB; PMID 11075807; PDB:6l4o]

Subunit: API5